teichoic acid D-alanine hydrolase
KEGG ortholog K22580
Symbol: fmtA
EC: 3.1.1.103
